# TOX
Organism: Homo sapiens
Identifier: O94900
Protein name: Thymocyte selection-associated high mobility group box protein TOX

Regulation collected from pathway and interaction resources:
- Signalling regulators without a cited paper, each activates TOX: BUB1, CLK1, CLK2, FGFR2, VRK1 [Wang]
- AR (Androgen receptor) regulates transcription of TOX [HTRIdb; PMID 20610535]
- FOXP3 (Forkhead box protein P3) regulates transcription of TOX [HTRIdb; PMID 20554955]

Intercellular roles and location: intracellular